H2BC7
Organism: Homo sapiens

Complexes listed under this subunit:
- H2BC4, SIRT5 [PDB; PDB:6aco]
- TERT, H2BC4, H2AJ [PDB; PDB:7trf]